TPP regulon
Xanthomonas campestris pv. campestris str. ATCC 33913, RegPrecise 3

Biological process: Thiamine biosynthesis
Effector: Thiamine pyrophosphate
Regulator family: RF00059
Regulog: TPP - Xanthomonadales
Regulator type: RNA regulatory element
Size: 1 genes in 1 operons
Method: comparative genomics reconstruction; positions are relative to the first gene's start codon

Regulated operons:
Operon thiC
  Element: GCCGCCGAAGTGGGG... at -214 (score 58.7)
  thiC (XCC3319): Thiamin biosynthesis protein ThiC
